Pathway: malonyl-CoA biosynthesis
Organism: Lactococcus lactis subsp. lactis (strain IL1403) (Streptococcus lactis)

Class: Lipid metabolism

Sub-pathway: malonyl-CoA from acetyl-CoA
Step 1 of 1: Acetyl-coenzyme A carboxylase carboxyl transferase subunit beta, gene accD (LL0779), UniProt Q9CHF2, EC 2.1.3.15
  N(6)-carboxybiotinyl-L-lysyl-[protein] + acetyl-CoA = N(6)-biotinyl-L-lysyl-[protein] + malonyl-CoA [RHEA:54728]
  Cofactors: Zn(2+)
  Location: Cytoplasm
  Function: Component of the acetyl coenzyme A carboxylase (ACC) complex. Biotin carboxylase (BC) catalyzes the carboxylation of biotin on its carrier protein (BCCP) and then the CO(2) group is transferred by the transcarboxylase to acetyl-CoA to form malonyl-CoA.
  Evidence for the pathway: by sequence model
